cyclic AMP-dependent transcription factor ATF-4
KEGG ortholog K04374
Symbol: ATF4, CREB2

[Pathways]
MAPK signaling pathway (map04010)
cGMP-PKG signaling pathway (map04022)
Mitophagy - animal (map04137)
Protein processing in endoplasmic reticulum (map04141)
PI3K-Akt signaling pathway (map04151)
Integrated stress response (ISR) signaling pathway (map04156)
Apoptosis (map04210)
Longevity regulating pathway (map04211)
Longevity regulating pathway - worm (map04212)
Apoptosis - fly (map04214)
Adrenergic signaling in cardiomyocytes (map04261)
TNF signaling pathway (map04668)
Long-term potentiation (map04720)
Neurotrophin signaling pathway (map04722)
Cholinergic synapse (map04725)
Dopaminergic synapse (map04728)
map04900 (map04900)
Insulin secretion (map04911)
GnRH signaling pathway (map04912)
Estrogen signaling pathway (map04915)
Thyroid hormone synthesis (map04918)
Glucagon signaling pathway (map04922)
Aldosterone synthesis and secretion (map04925)
Relaxin signaling pathway (map04926)
Cortisol synthesis and secretion (map04927)
Parathyroid hormone synthesis, secretion and action (map04928)
Non-alcoholic fatty liver disease (map04932)
Cushing syndrome (map04934)
Growth hormone synthesis, secretion and action (map04935)
Alzheimer disease (map05010)
Parkinson disease (map05012)
Amyotrophic lateral sclerosis (map05014)
Prion disease (map05020)
Pathways of neurodegeneration - multiple diseases (map05022)
Cocaine addiction (map05030)
Amphetamine addiction (map05031)
Alcoholism (map05034)
Hepatitis B (map05161)
Human cytomegalovirus infection (map05163)
Human T-cell leukemia virus 1 infection (map05166)
Viral carcinogenesis (map05203)
Chemical carcinogenesis - receptor activation (map05207)
Prostate cancer (map05215)
Lipid and atherosclerosis (map05417)

[Functional classification]
KEGG Orthology (KO) > Brite Hierarchies > Protein families: genetic information processing > Transcription factors
Transcription factors > Eukaryotic type > Basic leucine zipper (bZIP) > AP-1(-like) components, CRE-BP/ATF

[Genes in model organisms]
Homo sapiens (human): ATF4
Mus musculus (house mouse): Atf4
Drosophila melanogaster (fruit fly): crc
Caenorhabditis elegans (nematode): atf-4
Rattus norvegicus (rat): Atf4
Danio rerio (zebrafish): atf4a, atf4b

[Cross-references]
GO: 0035497

[References]
Ameri K and Harris AL. Activating transcription factor 4. Int J Biochem Cell Biol 40:14-21 (2008) doi:10.1016/j.biocel.2007.01.020
Karpinski BA et al. Molecular cloning of human CREB-2: an ATF/CREB transcription factor that can negatively regulate transcription from the cAMP response element. Proc Natl Acad Sci U S A 89:4820-4 (1992) PMID:1534408
Sayer JA et al. The centrosomal protein nephrocystin-6 is mutated in Joubert syndrome and activates transcription factor ATF4. Nat Genet 38:674-81 (2006) doi:10.1038/ng1786
